Reaction: a phosphate monoester (MNXM726554) + H2O (WATER) = an alcohol (MNXM730846) + phosphate (MNXM9)
Not balanced or not checked.
Compounds:
- a phosphate monoester (MNXM726554; metacycM:Orthophosphoric-Monoesters), H3O4P*, charge -2, SMILES [H][*]([H])([H])OP(=O)([O-])[O-]
- H2O (WATER; mnx:WATER), H2O, charge 0, SMILES [H]O[H]
- an alcohol (MNXM730846; metacycM:Alcohols), H4O*, charge 0, SMILES [H]O[*]([H])([H])[H]
- phosphate (MNXM9; chebi:43474), HO4P, charge -2, SMILES [H]OP(=O)([O-])[O-]

The same reaction in each source database:
- MetaCyc: H2O + a phosphate monoester => an alcohol + phosphate
- MetaCyc: a phosphate monoester + H2O => an alcohol + phosphate

Names: alkaline phosphatase; acid phosphatase
EC numbers: 3.1.3.1 (alkaline phosphatase); 3.1.3.2 (acid phosphatase)
Source identifiers: MetaCyc ACID-PHOSPHATASE-RXN, MetaCyc ALKAPHOSPHA-RXN
MetaNetX MNXR147002
